A KEGG ortholog group

[Reactions catalysed]
  5-Carboxyvanillic acid <=> Vanillate + CO2 (R09278)

[Pathways]
  Aminobenzoate degradation (map00627)
  Microbial metabolism in diverse environments (map01120)

This ortholog is 5-carboxyvanillate decarboxylase.
KEGG ortholog K15063
Symbol: ligW

[Genes in model organisms]
  Synechocystis sp. PCC 6803: slr0619

[Cross-references]
  COG: COG2159

[References]
  Peng X et al. Characterization of the 5-carboxyvanillate decarboxylase gene and its role in lignin-related biphenyl catabolism in Sphingomonas paucimobilis SYK-6. Appl Environ Microbiol 68:4407-15 (2002) doi:10.1128/AEM.68.9.4407-4415.2002
  Peng X et al. A second 5-carboxyvanillate decarboxylase gene, ligW2, is important for lignin-related biphenyl catabolism in Sphingomonas paucimobilis SYK-6. Appl Environ Microbiol 71:5014-21 (2005) doi:10.1128/AEM.71.9.5014-5021.2005
